Text mining of the figure suggests these Homo sapiens genes: IGF1, SMAD2, SMAD3, SMAD5, SMAD1, SMAD4, MTOR, ULK1, BNIP3

Caption: Skeletal muscle atrophy is a multifactorial process that essentially results from a disturbance in the equilibrium between protein anabolism and catabolism. The disturbances include oxidative stress, overstimulation of both the ubiquitin-proteasome and autophagy-lysosome systems, overactivation of calpain and caspase proteinases, and the inhibition of the mTOR signaling pathway. The combined activity of these regulatory systems leads to muscle fiber atrophy, which consequently results in less muscle power and endurance [30]
Paper: Extracellular matrix in skeletal muscle injury and atrophy: mechanisms and therapeutic implications. Xiaoyang Ge, et al. J Orthop Translat. 2025 May;52(NA). PMC12145571, F2
Pathway figure: Skeletal muscle atrophy is a multifactorial process that essentially results from a disturbance in the equilibrium between protein anabolism and catabolism
